Histopathological and Molecular Profiling of Clear Cell Sarcoma and Correlation with Response to Crizotinib: An Exploratory Study Related to EORTC 90101 “CREATE” Trial
Histopathological and Molecular Profiling of Clear Cell Sarcoma and Correlation with Response to Crizotinib: An Exploratory Study Related to EORTC 90101 “CREATE” Trial. Che-Jui Lee, et al. Cancers (Basel). 2021 Dec;13(23):6057. PMC8657105, F5

Pathways disrupted by mutations in the CGC set, identified in clear cell sarcoma, revealing dysregulations in receptor tyrosine kinase signaling, polymerase II transcription, DNA damage and mismatch repair, SUMOylation damage and chromatin organization-modifying enzymes. Red-coded nodes represent the significantly dysregulated pathways, and the significance is determined by the intensity of the color. The size of the node indicates how many genes are documented in each pathway. The edges represent the associations between the pathways, and the thickness is used to present the associated level.

Candidate Homo sapiens genes, from OCR of the figure and alias matching: ERBB2, SET, TP53, MSH2, MSH6
